The IRE-1 pathway is one of the pathways that make up the UPR
Profile of Kazutoshi Mori and Peter Walter, 2014 Lasker Basic Medical Research Awardees: The unfolded protein response. Andrew Dillin. Proc Natl Acad Sci U S A. 2014 Dec 16;111(50):17696-17697. PMC4273383, F2

The IRE-1 pathway is one of the pathways that make up the UPR. IRE-1 is a transmembrane protein that initiates UPR when excess unfolded proteins accumulate in the ER. When activated, IRE-1 splices mRNA located in the cytosol to produce the protein XPB1, a transcription factor that travels to the nucleus where it up-regulates UPR target genes that encode a variety of proteins that reduce the load of unfolded proteins in the ER. © Cassio Lynm.
